Pathway figure: Proposal of the regulatory loop of miR-24, miR-34a, and HNF4A in bile acid synthesis
Paper: MicroRNAs Regulate Human Hepatocyte Nuclear Factor 4α, Modulating the Expression of Metabolic Enzymes and Cell Cycle. Shingo Takagi, et al. J Biol Chem. 2010 Feb 12;285(7):4415-4422. PMC2836046, FIGURE 7
Text mining of the figure suggests these Homo sapiens genes: CYP7A1, CYP8B1, CYP27A1

Caption: A proposal of the regulatory loop of miR-24, miR-34a, and HNF4α in bile acid synthesis. Bile acids are known to activate PKC and ROS generation, resulting in the activation of MAPK pathway. The miR-24 and miR-34a expression are induced by MAPK-dependent and -independent pathways, respectively. In turn, miR-24 and miR-34a negatively regulate the HNF4α. The down-regulation of HNF4α decreases the expression of bile acid-synthesizing enzymes CYP7A1 and CYP8B1, resulting in the decrease of bile acids.
